Text mining of the figure suggests these Homo sapiens genes: AOC2, NIT2, ABCB4, NIT1, ABCB1, TAAR9, PIN1, TERF1, TAAR1, TYRP1

Caption: Schematic Overview of Salt Stress-Induced Changes in Auxin Biosynthesis, Conjugation, and Transport-Related Processes in the Arabidopsis Roots. (A) Indole-3-acetic acid (IAA) metabolism. The level of IAA is tightly regulated by IAA biosynthesis, conjugation, and degradation, together determining the IAA status of a cell. The lower panel shows part of the known IAA biosynthesis (, for a complete overview) and conjugation pathways and the known involved genes or gene families. Based on microarray data of two different studies (Table S1), we have identified gene expression patterns with promising possibilities for influencing eventual IAA accumulation patterns and signaling. For genes in the IAOx pathway we observe strong expression in zone 4 (C), which is the zone containing primordia and lateral roots. All genes are also influenced by salt stress in a time-dependent matter (Table S1). We see a similar pattern for DAO1 and DAO2. Both DAO1 and CYP79B2-3 have been linked to lateral root development and show expression specifically underlying newly formed lateral roots. YUCCA 3, 5, 8, and 9, together with the GH3 family genes, show upregulation in the epidermis and cortex during salt stress, whereas they are downregulated in the columnella (B). (B) Auxin transport. During salt stress, expression of the auxin efflux carriers PIN1, PIN7, and ABCB19 in the stele is downregulated. In the columnella, PIN3 and PIN7 are downregulated. In epidermal and cortical cells, PIN2 and ABCB4 auxin efflux carriers are downregulated whereas ABCB1 is slightly upregulated. In epidermal cells, on a cellular level, PIN2 is internalized and changes in AUX1 abundance at the plasma membrane during halotropism were observed, providing evidence that AUX1 is also internalized . Putatively, the activity of the tonoplast-located WAT1 undergoes changes to alter intracellular auxin levels following a change in cytosolic pH. To create local auxin maxima, the passive flow of IAA− molecules through the plasmodesmata (PD) might need to be blocked. This is putatively achieved through GSL8-mediated callose deposition. The apoplastic pH increase following salt exposure of the root potentially inhibits the passive influx of IAAH into the cell. Blue arrows depict auxin flow, grey boxes show up- (green arrow) or downregulation (red arrow) of genes during salt stress. Black boxes show plasma-membrane proteins that are internalized upon salt stress. Question marks show processes that influence local auxin concentrations but have not yet been proved to be involved in local auxin changes during abiotic stress. Abbreviations: IAA−, ionized IAA; IAA-glc, IAA-glucose; IAAH, protonated IAA; IAN, indole-3-acetonitrile; IAOx, indole-3-acetaldoxime; IPyA, indole-3-pyruvic acid; oxIAA, oxidized IAA (2-oxindole-3-acetic acid); PD, plasmodesma; Trp, tryptophan.
Paper: Out of Shape During Stress: A Key Role for Auxin. Ruud A. Korver, et al. Trends Plant Sci. 2018 Sep;23(9):783-793. PMC6121082, Figure 1
Pathway figure: Schematic Overview of Salt Stress-Induced Changes in Auxin Biosynthesis, Conjugation, and Transport-Related Processes in the Arabidopsis Roots
